Organism: Homo sapiens

Steps in order:

Reaction 1: Binding
Equation: TCR-CD3complex [integral component of plasma membrane] + CD4 [integral component of plasma membrane] + Antigen:MHC II complex [extracellular] => TCR:CD3:CD4:Antigen:MHCII [plasma membrane]
Where:
  TCR-CD3complex = complex of CD3 {form 1}, TCR {form 2}
  CD3 {form 1} = complex of CD3 zeta-zeta dimer {form 1}, CD3 gamma-epsilon dimer, CD3 delta-epsilon dimer, CD3 zeta-zeta dimer {form 1}, CD3 zeta-zeta dimer {form 1}, CD3 delta-epsilon dimer, CD3 delta-epsilon dimer, CD3 gamma-epsilon dimer, CD3 gamma-epsilon dimer
  CD3 zeta-zeta dimer {form 1} = complex of CD3 zeta, CD3 zeta
  CD3 zeta: any of CD247
  CD3 gamma-epsilon dimer = complex of CD3 gamma, CD3 epsilon
  CD3 gamma: any of CD3G
  CD3 epsilon: any of CD3E
  CD3 delta-epsilon dimer = complex of CD3 epsilon, CD3 delta
  CD3 delta: any of CD3D
  TCR {form 2} = complex of TCR beta, TCR beta, TCR alpha, TCR alpha, TCR beta, TCR alpha
  TCR beta: any of TRBV7-9, TRBV12-3, TRBC1
  TCR alpha: any of TRAV8-4, TRAV19, TRAV29DV5, TRAC
  CD4: any of CD4
  Antigen:MHC II complex = complex of MHC II, antigen (IMR_0000465)
  MHC II: any of HLA-DQA1, HLA-DQA2, HLA-DRA, HLA-DRB1, HLA-DQB2, HLA-DRB3, HLA-DQB1, HLA-DPA1, HLA-DRB4, HLA-DPB1
  TCR:CD3:CD4:Antigen:MHCII = complex of Antigen:MHC II complex, TCR-CD3complex, CD4
References, PMID: 15343367
Next: step 2

Reaction 2: Phosphorylation reaction
Equation: CD3 zeta [integral component of plasma membrane] + CD3 zeta [plasma membrane (integral to plasma membrane)] + CD3 zeta [integral component of plasma membrane] => CD3 zeta_pY {2 x phosphorylated} [integral component of plasma membrane] + CD3 zeta_pY {2 x phosphorylated} [integral component of plasma membrane] + CD3 zeta_pY {2 x phosphorylated} [plasma membrane (integral to plasma membrane)]
Enzyme or catalyst: Lck_PY(autophosphorylation site) {phosphorylated} [plasma membrane (extrinsic to internal side of plasma membrane)]
Where:
  CD3 zeta_pY: any of CD247
  Lck_PY(autophosphorylation site): any of LCK
References, PMID: 12040176, 15343367
Next: step 3

Reaction 3: Binding
Equation: zap-70 [plasma membrane (extrinsic to internal side of plasma membrane)] + CD3 {form 1} [integral component of plasma membrane] => CD3:zap-70 [plasma membrane]
Where:
  zap-70: any of ZAP70
  CD3:zap-70 = complex of CD3 {form 1}, zap-70
References, PMID: 12040176, 15343367
Next: step 4

Reaction 4: Phosphorylation reaction
Equation: zap-70 => zap-70_pY {phosphorylated at 319}
Compartment: plasma membrane (extrinsic to internal side of plasma membrane)
Enzyme or catalyst: Lck_PY(autophosphorylation site) {phosphorylated}
Where:
  zap-70_pY: any of ZAP70
References, PMID: 15343367, 10781399
Next: step 5, step 8

Reaction 5: Phosphorylation reaction
Equation: LAT [plasma membrane (integral to plasma membrane)] + Vav [plasma membrane (extrinsic to internal side of plasma membrane)] => LAT_pY {phosphorylated} [plasma membrane (integral to plasma membrane)] + Vav_pY {phosphorylated} [plasma membrane (extrinsic to internal side of plasma membrane)]
Enzyme or catalyst: zap-70_pY {phosphorylated at 319} [plasma membrane (extrinsic to internal side of plasma membrane)]
Regulated by: zap-70_pY {phosphorylated at 319} [plasma membrane (extrinsic to internal side of plasma membrane)]
Where:
  LAT: any of LAT
  Vav: any of VAV1
  LAT_pY: any of LAT
  Vav_pY: any of VAV1
References, PMID: 15343367, 10395678, 11094261
Next: step 6

Reaction 6: Gdp-gtp exchange
Equation: Rac:GDP => Rac:GTP
Compartment: plasma membrane
Regulated by: Vav_pY {phosphorylated} [plasma membrane (extrinsic to internal side of plasma membrane)]
Where:
  Rac:GDP = complex of GDP, Rac
  Rac: any of RAC2, RAC1, RAC3
  Rac:GTP = complex of GTP, Rac
References, PMID: 10395678
Next: step 7

Reaction 7: Activation
Equation: PKC theta => PKC theta_act
Compartment: plasma membrane (extrinsic to internal side of plasma membrane)
Regulated by: Rac [plasma membrane (intrinsic to internal side of plasmamembrane)]
Where:
  PKC theta: any of PRKCQ
  PKC theta_act: any of PRKCQ
References, PMID: 10714681, 11094261

Reaction 8: Phosphorylation reaction
Equation: LAT => LAT_pY {phosphorylated}
Compartment: integral component of plasma membrane
Enzyme or catalyst: zap-70_pY {phosphorylated at 319} [plasma membrane (extrinsic to internal side of plasma membrane)]
References, PMID: 15343367
Next: step 9

Reaction 9: Binding
Equation: LAT_pY {phosphorylated} [integral component of plasma membrane] + Phospholipase C gamma1 [plasma membrane (extrinsic to internal side of plasma membrane)] => Phospholipase C gamma:PKC [plasma membrane]
Where:
  Phospholipase C gamma1: any of PLCG1, PLCG2
  Phospholipase C gamma:PKC = complex of LAT_pY {phosphorylated}, Phospholipase C gamma1
References, PMID: 15343367, 11752630, 12040176

Reaction 10: Binding
Equation: PKC theta [plasma membrane (extrinsic to internal side of plasma membrane)] + DAG [plasma membrane (intrinsic to internal side of plasmamembrane)] => PKC theta:DAG {form 1} [plasma membrane]
Where:
  DAG = diglyceride
  PKC theta:DAG {form 1} = complex of DAG, PKC theta
References, PMID: 15343367

Members (sub-pathways included) (60): CD247, CD28, CD3D, CD3E, CD3G, CD4, CD80, CD86, FOS, FOSB, FOSL1, FOSL2, HLA-DPA1, HLA-DPB1, HLA-DQA1, HLA-DQA2, HLA-DQB1, HLA-DQB2, HLA-DRA, HLA-DRB1, HLA-DRB3, HLA-DRB4, IGS_0000018, IGS_0000019, IGS_0000021, IMR_0000457, IMR_0000465, IMR_0100839, ITK, ITPR1, ITPR3, JUN, LAT, LCK, MAP2K1, MAP2K2, MAPK1, MAPK10, MAPK3, MAPK8, MAPK9, PLCG1, PLCG2, PPP3CA, PPP3CB, PPP3CC, PPP3R1, PRKCQ, RAC1, RAC2, RAC3, TRAC, TRAV19, TRAV29DV5, TRAV8-4, TRBC1, TRBV12-3, TRBV7-9, VAV1, ZAP70
Drosophila melanogaster genes: Dsor1, rl
Caenorhabditis elegans genes: mek-2, mpk-1

Name of the pathway: CD4 T cell receptor signaling (through Vav, Rac and JNK cascade ( CD4 T cell receptor signaling (JNK cascade) )
INOH (Pathway Commons 12) P16

Sub-pathways:
- Phospholipase C gamma signaling ( CD4 T cell receptor signaling (JNK cascade) ) (followed by: )
- Calcineurin activation signaling ( CD4 T cell receptor signaling (JNK cascade) )
- Gene expression of IL2 by AP-1 ( CD4 T cell receptor signaling (JNK cascade) )
- JNK cascade ( CD4 T cell receptor signaling (JNK cascade) )
- CD28 signaling ( CD4 T cell receptor signaling (JNK cascade) )

References, PMID: 11094261, 15343367